PI3-K activity and Nrf2/ARE-mediated phase 2 response
Divergent responses of chondrocytes and endothelial cells to shear stress: Cross-talk among COX-2, the phase 2 response, and apoptosis. Zachary R. Healy, et al. Proc Natl Acad Sci U S A. 2005 Sep 27;102(39):14010-14015. PMC1236575, F8

In chondrocytes, high shear flow (20 dyn/cm2) induces COX-2 expression through a JNK2/c-jun-dependent pathway, leading to PGE2 accumulation and suppression of PI3-K activity and Nrf2/ARE-mediated phase 2 response. The resultant decrease in antioxidant capacity permits disruption of mitochondrial integrity, caspase-9 activation, and apoptosis. Phase 2 inducer, PI3-K activity, and COX-2 inhibitors restore phase 2 activity. Moreover, activation of PI3-K and/or the Nrf2/ARE pathway abrogates COX-2 expression and apoptosis through negative feedback, potentially by suppressing upstream JNK2/c-jun signaling

Text mining of the figure suggests these Homo sapiens genes: JUN, PIK3R6, PIK3R4, KEAP1, MAPK9, PIK3CA, PIK3R5, PIK3CG, PIK3CB, PIK3R3, PIK3CD
